Relations of Homo sapiens OLMALINC in Comparative Toxicogenomics Database, through Pathway Commons
Gene-to-gene relations here were derived automatically, often by joining two papers through a shared chemical. They need not mean that one gene acts on the other.

OLMALINC has its expression controlled by NOG [PMID 27188386].
OLMALINC is affected by 17beta-estradiol [PMID 31614463]; Arsenic Trioxide [PMID 26705709]; benzo[a]pyrene [PMID 32234424]; cisplatin [PMID 27392435]; dorsomorphin [PMID 27188386]; leflunomide [PMID 28988120]; phenylmercury acetate [PMID 26272509, 27188386]; thimerosal [PMID 27188386]; triclosan [PMID 30510588]; tungsten molecular entity [PMID 28666766]; valproic acid [PMID 26272509, 27188386]; vorinostat [PMID 27188386].